MNXR158313: Palmitoyl Coenzyme A Hydrolase

Reaction: cetoleic acid + CoA = (11Z)-docosenoyl-CoA(4-) + H2O
Mass and charge balanced.

The same reaction in each source database:
- BiGG HMR_0324 (Palmitoyl Coenzyme A Hydrolase): Coenzyme A + H+ + 11Z-Docosenoic Acid = H2O H2O + 11Z-Docosenoyl Coenzyme A
- VMH HMR_0324: Water + 11Z-Docosenoyl Coenzyme A => h + Coenzyme A + Cetoleic acid
